2-Chloro-2,5-dihydro-5-oxofuran-2-acetate <=> cis-4-Carboxymethylenebut-2-en-4-olide + Hydrochloric acid
KEGG reaction R04500

[Equation]
2-Chloro-2,5-dihydro-5-oxofuran-2-acetate <=> cis-4-Carboxymethylenebut-2-en-4-olide + Hydrochloric acid

[Compounds]
* Hydrochloric acid (C01327, HCl)
* cis-4-Carboxymethylenebut-2-en-4-olide (C04431, C6H4O4)
* 2-Chloro-2,5-dihydro-5-oxofuran-2-acetate (C04522, C6H5ClO4)

[Substrate-product pairs]
* cis-4-Carboxymethylenebut-2-en-4-olide / 2-Chloro-2,5-dihydro-5-oxofuran-2-acetate (RC01167)

[Pathways]
* Chlorocyclohexane and chlorobenzene degradation (map00361)
* Microbial metabolism in diverse environments (map01120)

[Comment]
* spontaneous
